Pathway figure: Reconstructed metabolic pathway of 7′N-5F-ADB based on the results from all investigated models
Paper: Drug Administration Routes Impact the Metabolism of a Synthetic Cannabinoid in the Zebrafish Larvae Model. Yu Mi Park, et al. Molecules. 2020 Oct;25(19):4474. PMC7582563, F5

Caption: Overview of the reconstructed metabolic pathway of 7′N-5F-ADB based on the results from all investigated models. The progress of phase I metabolism is represented and the two major metabolites detected in all ZF larvae exposed to 7′N-5F-ADB, which were M5 and M13, are highlighted by a green and yellow box, respectively. Resulting phase II metabolites are displayed in blue. a Major metabolites in human samples; b major metabolites in microinjected ZF larvae; c major metabolites in HepaRG cells. A schematic representation of the reconstructed pathway from all three models can be found in .
